Organism: Cricetulus griseus
Source: PhosphoSitePlus regulatory sites

Modified sites with a known effect (5):
- S394 phosphorylation: RPWTRGGsLERSQSR | function: receptor desensitization, altered | PMID 9353340
- S400 phosphorylation: GSLERSQsRKDSLDD | function: receptor desensitization, altered | PMID 9353340
- S404 phosphorylation: RSQSRKDsLDDSGSC | function: receptor desensitization, altered | PMID 9353340
- S408 phosphorylation: RKDSLDDsGSCMSGS | function: receptor desensitization, altered | PMID 9353340
- S410 phosphorylation: DSLDDSGsCMSGSQR | function: receptor desensitization, altered | PMID 9353340

Protein: ADRA1B (adrenoceptor alpha 1B)
Protein type: GPCR, family 1; Membrane protein, integral; Membrane protein, multi-pass; Receptor, GPCR
UniProt: P18841
